MNXR107659: 4-methylphenol:oxidized azurin oxidoreductase (methyl-hydroxylating)

Reaction: 4-hydroxybenzaldehyde + 4 Reduced azurin = 4 Oxidized azurin + 4-methylphenol + H2O
Not balanced or not checked.
EC numbers: 1.17.9.1 (4-methylphenol dehydrogenase (hydroxylating))

The same reaction in each source database:
- KEGG R02675 (4-methylphenol:oxidized azurin oxidoreductase (methyl-hydroxylating)): 4-Cresol + 4 Oxidized azurin + H2O <=> 4-Hydroxybenzaldehyde + 4 Reduced azurin + 4 H+
